# References for The Coronavirus Orf6 (CV-Orf6) Family (TC 8.B.42)

Addetia, A., N.A.P. Lieberman, Q. Phung, T.Y. Hsiang, H. Xie, P. Roychoudhury, L. Shrestha, M.A. Loprieno, M.L. Huang, M. Gale, Jr, K.R. Jerome, and A.L. Greninger. (2021). SARS-CoV-2 ORF6 Disrupts Bidirectional Nucleocytoplasmic Transport through Interactions with Rae1 and Nup98. mBio 12:.
Kato, K., D.K. Ikliptikawati, A. Kobayashi, H. Kondo, K. Lim, M. Hazawa, and R.W. Wong. (2021). Overexpression of SARS-CoV-2 protein ORF6 dislocates RAE1 and NUP98 from the nuclear pore complex. Biochem. Biophys. Res. Commun. 536: 59-66.
Miorin, L., T. Kehrer, M.T. Sanchez-Aparicio, K. Zhang, P. Cohen, R.S. Patel, A. Cupic, T. Makio, M. Mei, E. Moreno, O. Danziger, K.M. White, R. Rathnasinghe, M. Uccellini, S. Gao, T. Aydillo, I. Mena, X. Yin, L. Martin-Sancho, N.J. Krogan, S.K. Chanda, M. Schotsaert, R.W. Wozniak, Y. Ren, B.R. Rosenberg, B.M.A. Fontoura, and A. GarcĂa-Sastre. (2020). SARS-CoV-2 Orf6 hijacks Nup98 to block STAT nuclear import and antagonize interferon signaling. Proc. Natl. Acad. Sci. USA 117: 28344-28354.
Wong, H.T., V. Cheung, and D.J. Salamango. (2022). Decoupling SARS-CoV-2 ORF6 localization and interferon antagonism. J Cell Sci. [Epub: Ahead of Print]
Xia, H., Z. Cao, X. Xie, X. Zhang, J.Y. Chen, H. Wang, V.D. Menachery, R. Rajsbaum, and P.Y. Shi. (2020). Evasion of Type I Interferon by SARS-CoV-2. Cell Rep 33: 108234.